Possible Homo sapiens genes, matched automatically to the figure's text: BAX, RIPK1, RIPK3, MLKL

Caption: A schematic representation shows molecular mechanism involved in apigetrin-induced anticancer effects on Hep3B cells.
Paper: Apigetrin Promotes TNFα-Induced Apoptosis, Necroptosis, G2/M Phase Cell Cycle Arrest, and ROS Generation through Inhibition of NF-κB Pathway in Hep3B Liver Cancer Cells. Pritam Bhagwan Bhosale, et al. Cells. 2022 Sep;11(17):2734. PMC9454891, F9
Pathway figure: Apigetrin Promotes TNFAlpha-Induced Apoptosis, Necroptosis, G2/M Phase Cell Cycle Arrest, and ROS Generation through Inhibition of NFKB Pathway in Hep3B Liver Cancer Cells
